Text mining of the figure suggests these Homo sapiens genes: STAT4, STAT2, STAT5A, STAT1, SOCS3, STAT3, STAT6, TYK2, JAK1, STAT5B, SOCS1, JAK2, CISH, JAK3

Caption: General mechanism of the action of CIS, SOCS1, and SOCS3. Cytokine stimulation activates the JAK‐STAT pathway, leading to the induction of CIS, SOCS1 and/or SOCS3. SOCS1 binds to the JAKs and inhibits catalytic activity, SOCS3 binds to JAK‐proximal sites on cytokine receptors and inhibits JAK activity, and CIS blocks the binding of STATs to cytokine receptors and induces receptor degradation.
Paper: Suppressors of cytokine signaling: Potential immune checkpoint molecules for cancer immunotherapy. Shunsuke Chikuma, et al. Cancer Sci. 2017 Apr;108(4):574-580. PMC5406529, Figure 2
Pathway figure: General mechanism of the action of CIS, SOCS1, and SOCS3
